PathWhiz transport with no transporter recorded (Bos taurus)

PE(20:5(5Z,8Z,11Z,14Z,17Z)/22:2(13Z,16Z)): Endoplasmic Reticulum Membrane <=> Mitochondrial Inner Membrane
PS(20:5(5Z,8Z,11Z,14Z,17Z)/22:4(7Z,10Z,13Z,16Z)): Endoplasmic Reticulum Membrane => Mitochondrial Inner Membrane
PE(20:5(5Z,8Z,11Z,14Z,17Z)/22:4(7Z,10Z,13Z,16Z)): Endoplasmic Reticulum Membrane <=> Mitochondrial Inner Membrane
PS(20:5(5Z,8Z,11Z,14Z,17Z)/22:5(4Z,7Z,10Z,13Z,16Z)): Endoplasmic Reticulum Membrane => Mitochondrial Inner Membrane
PE(20:5(5Z,8Z,11Z,14Z,17Z)/22:5(4Z,7Z,10Z,13Z,16Z)): Endoplasmic Reticulum Membrane <=> Mitochondrial Inner Membrane
PS(20:5(5Z,8Z,11Z,14Z,17Z)/22:5(7Z,10Z,13Z,16Z,19Z)): Endoplasmic Reticulum Membrane => Mitochondrial Inner Membrane
PE(20:5(5Z,8Z,11Z,14Z,17Z)/22:5(7Z,10Z,13Z,16Z,19Z)): Endoplasmic Reticulum Membrane <=> Mitochondrial Inner Membrane
PS(20:5(5Z,8Z,11Z,14Z,17Z)/22:6(4Z,7Z,10Z,13Z,16Z,19Z)): Endoplasmic Reticulum Membrane => Mitochondrial Inner Membrane
PE(20:5(5Z,8Z,11Z,14Z,17Z)/22:6(4Z,7Z,10Z,13Z,16Z,19Z)): Endoplasmic Reticulum Membrane <=> Mitochondrial Inner Membrane
PS(20:5(5Z,8Z,11Z,14Z,17Z)/24:0): Endoplasmic Reticulum Membrane => Mitochondrial Inner Membrane
PE(20:5(5Z,8Z,11Z,14Z,17Z)/24:0): Endoplasmic Reticulum Membrane <=> Mitochondrial Inner Membrane
PS(20:5(5Z,8Z,11Z,14Z,17Z)/24:1(15Z)): Endoplasmic Reticulum Membrane => Mitochondrial Inner Membrane
PE(20:5(5Z,8Z,11Z,14Z,17Z)/24:1(15Z)): Endoplasmic Reticulum Membrane <=> Mitochondrial Inner Membrane
PS(22:0/22:0): Endoplasmic Reticulum Membrane => Mitochondrial Inner Membrane
PE(22:0/22:0): Endoplasmic Reticulum Membrane <=> Mitochondrial Inner Membrane
PS(22:0/22:1(13Z)): Endoplasmic Reticulum Membrane => Mitochondrial Inner Membrane
PE(22:0/22:1(13Z)): Endoplasmic Reticulum Membrane <=> Mitochondrial Inner Membrane
PS(22:0/22:2(13Z,16Z)): Endoplasmic Reticulum Membrane => Mitochondrial Inner Membrane
PE(22:0/22:2(13Z,16Z)): Endoplasmic Reticulum Membrane <=> Mitochondrial Inner Membrane
PS(22:0/22:4(7Z,10Z,13Z,16Z)): Endoplasmic Reticulum Membrane => Mitochondrial Inner Membrane
PE(22:0/22:4(7Z,10Z,13Z,16Z)): Endoplasmic Reticulum Membrane <=> Mitochondrial Inner Membrane
PS(22:0/22:5(4Z,7Z,10Z,13Z,16Z)): Endoplasmic Reticulum Membrane => Mitochondrial Inner Membrane
PE(22:0/22:5(4Z,7Z,10Z,13Z,16Z)): Endoplasmic Reticulum Membrane <=> Mitochondrial Inner Membrane
PS(22:0/22:5(7Z,10Z,13Z,16Z,19Z)): Endoplasmic Reticulum Membrane => Mitochondrial Inner Membrane
PE(22:0/22:5(7Z,10Z,13Z,16Z,19Z)): Endoplasmic Reticulum Membrane <=> Mitochondrial Inner Membrane
PS(22:0/22:6(4Z,7Z,10Z,13Z,16Z,19Z)): Endoplasmic Reticulum Membrane => Mitochondrial Inner Membrane
PE(22:0/22:6(4Z,7Z,10Z,13Z,16Z,19Z)): Endoplasmic Reticulum Membrane <=> Mitochondrial Inner Membrane
PS(22:0/24:0): Endoplasmic Reticulum Membrane => Mitochondrial Inner Membrane
PE(22:0/24:0): Endoplasmic Reticulum Membrane <=> Mitochondrial Inner Membrane
PS(22:0/24:1(15Z)): Endoplasmic Reticulum Membrane => Mitochondrial Inner Membrane
PE(22:0/24:1(15Z)): Endoplasmic Reticulum Membrane <=> Mitochondrial Inner Membrane
PS(22:1(13Z)/22:1(13Z)): Endoplasmic Reticulum Membrane => Mitochondrial Inner Membrane
PE(22:1(13Z)/22:1(13Z)): Endoplasmic Reticulum Membrane <=> Mitochondrial Inner Membrane
PS(22:1(13Z)/22:2(13Z,16Z)): Endoplasmic Reticulum Membrane => Mitochondrial Inner Membrane
PE(22:1(13Z)/22:2(13Z,16Z)): Endoplasmic Reticulum Membrane <=> Mitochondrial Inner Membrane
PS(22:1(13Z)/22:4(7Z,10Z,13Z,16Z)): Endoplasmic Reticulum Membrane => Mitochondrial Inner Membrane
PE(22:1(13Z)/22:4(7Z,10Z,13Z,16Z)): Endoplasmic Reticulum Membrane <=> Mitochondrial Inner Membrane
PS(22:1(13Z)/22:5(4Z,7Z,10Z,13Z,16Z)): Endoplasmic Reticulum Membrane => Mitochondrial Inner Membrane
PE(22:1(13Z)/22:5(4Z,7Z,10Z,13Z,16Z)): Endoplasmic Reticulum Membrane <=> Mitochondrial Inner Membrane
PS(22:1(13Z)/22:5(7Z,10Z,13Z,16Z,19Z)): Endoplasmic Reticulum Membrane => Mitochondrial Inner Membrane
PE(22:1(13Z)/22:5(7Z,10Z,13Z,16Z,19Z)): Endoplasmic Reticulum Membrane <=> Mitochondrial Inner Membrane
PS(22:1(13Z)/22:6(4Z,7Z,10Z,13Z,16Z,19Z)): Endoplasmic Reticulum Membrane => Mitochondrial Inner Membrane
PE(22:1(13Z)/22:6(4Z,7Z,10Z,13Z,16Z,19Z)): Endoplasmic Reticulum Membrane <=> Mitochondrial Inner Membrane
PS(22:1(13Z)/24:0): Endoplasmic Reticulum Membrane => Mitochondrial Inner Membrane
PE(22:1(13Z)/24:0): Endoplasmic Reticulum Membrane <=> Mitochondrial Inner Membrane
PS(22:1(13Z)/24:1(15Z)): Endoplasmic Reticulum Membrane => Mitochondrial Inner Membrane
PE(22:1(13Z)/24:1(15Z)): Endoplasmic Reticulum Membrane <=> Mitochondrial Inner Membrane
PS(22:2(13Z,16Z)/22:2(13Z,16Z)): Endoplasmic Reticulum Membrane => Mitochondrial Inner Membrane
PE(22:2(13Z,16Z)/22:2(13Z,16Z)): Endoplasmic Reticulum Membrane <=> Mitochondrial Inner Membrane
PS(22:2(13Z,16Z)/22:4(7Z,10Z,13Z,16Z)): Endoplasmic Reticulum Membrane => Mitochondrial Inner Membrane
PE(22:2(13Z,16Z)/22:4(7Z,10Z,13Z,16Z)): Endoplasmic Reticulum Membrane <=> Mitochondrial Inner Membrane
PS(22:2(13Z,16Z)/22:5(4Z,7Z,10Z,13Z,16Z)): Endoplasmic Reticulum Membrane => Mitochondrial Inner Membrane
PE(22:2(13Z,16Z)/22:5(4Z,7Z,10Z,13Z,16Z)): Endoplasmic Reticulum Membrane <=> Mitochondrial Inner Membrane
PS(22:2(13Z,16Z)/22:5(7Z,10Z,13Z,16Z,19Z)): Endoplasmic Reticulum Membrane => Mitochondrial Inner Membrane
PE(22:2(13Z,16Z)/22:5(7Z,10Z,13Z,16Z,19Z)): Endoplasmic Reticulum Membrane <=> Mitochondrial Inner Membrane
PS(22:2(13Z,16Z)/22:6(4Z,7Z,10Z,13Z,16Z,19Z)): Endoplasmic Reticulum Membrane => Mitochondrial Inner Membrane
PE(22:2(13Z,16Z)/22:6(4Z,7Z,10Z,13Z,16Z,19Z)): Endoplasmic Reticulum Membrane <=> Mitochondrial Inner Membrane
PS(22:2(13Z,16Z)/24:0): Endoplasmic Reticulum Membrane => Mitochondrial Inner Membrane
PE(22:2(13Z,16Z)/24:0): Endoplasmic Reticulum Membrane <=> Mitochondrial Inner Membrane
PS(22:2(13Z,16Z)/24:1(15Z)): Endoplasmic Reticulum Membrane => Mitochondrial Inner Membrane
PE(22:2(13Z,16Z)/24:1(15Z)): Endoplasmic Reticulum Membrane <=> Mitochondrial Inner Membrane
PS(22:4(7Z,10Z,13Z,16Z)/22:4(7Z,10Z,13Z,16Z)): Endoplasmic Reticulum Membrane => Mitochondrial Inner Membrane
PE(22:4(7Z,10Z,13Z,16Z)/22:4(7Z,10Z,13Z,16Z)): Endoplasmic Reticulum Membrane <=> Mitochondrial Inner Membrane
PS(22:4(7Z,10Z,13Z,16Z)/22:5(4Z,7Z,10Z,13Z,16Z)): Endoplasmic Reticulum Membrane => Mitochondrial Inner Membrane
PE(22:4(7Z,10Z,13Z,16Z)/22:5(4Z,7Z,10Z,13Z,16Z)): Endoplasmic Reticulum Membrane <=> Mitochondrial Inner Membrane
PS(22:4(7Z,10Z,13Z,16Z)/22:5(7Z,10Z,13Z,16Z,19Z)): Endoplasmic Reticulum Membrane => Mitochondrial Inner Membrane
PE(22:4(7Z,10Z,13Z,16Z)/22:5(7Z,10Z,13Z,16Z,19Z)): Endoplasmic Reticulum Membrane <=> Mitochondrial Inner Membrane
PS(22:4(7Z,10Z,13Z,16Z)/22:6(4Z,7Z,10Z,13Z,16Z,19Z)): Endoplasmic Reticulum Membrane => Mitochondrial Inner Membrane
PE(22:4(7Z,10Z,13Z,16Z)/22:6(4Z,7Z,10Z,13Z,16Z,19Z)): Endoplasmic Reticulum Membrane <=> Mitochondrial Inner Membrane
PS(22:4(7Z,10Z,13Z,16Z)/24:0): Endoplasmic Reticulum Membrane => Mitochondrial Inner Membrane
PE(22:4(7Z,10Z,13Z,16Z)/24:0): Endoplasmic Reticulum Membrane <=> Mitochondrial Inner Membrane
PS(22:4(7Z,10Z,13Z,16Z)/24:1(15Z)): Endoplasmic Reticulum Membrane => Mitochondrial Inner Membrane
PE(22:4(7Z,10Z,13Z,16Z)/24:1(15Z)): Endoplasmic Reticulum Membrane <=> Mitochondrial Inner Membrane
PS(22:5(4Z,7Z,10Z,13Z,16Z)/22:5(4Z,7Z,10Z,13Z,16Z)): Endoplasmic Reticulum Membrane => Mitochondrial Inner Membrane
PE(22:5(4Z,7Z,10Z,13Z,16Z)/22:5(4Z,7Z,10Z,13Z,16Z)): Endoplasmic Reticulum Membrane <=> Mitochondrial Inner Membrane
PS(22:5(4Z,7Z,10Z,13Z,16Z)/22:5(7Z,10Z,13Z,16Z,19Z)): Endoplasmic Reticulum Membrane => Mitochondrial Inner Membrane
PE(22:5(4Z,7Z,10Z,13Z,16Z)/22:5(7Z,10Z,13Z,16Z,19Z)): Endoplasmic Reticulum Membrane <=> Mitochondrial Inner Membrane
PS(22:5(4Z,7Z,10Z,13Z,16Z)/22:6(4Z,7Z,10Z,13Z,16Z,19Z)): Endoplasmic Reticulum Membrane => Mitochondrial Inner Membrane
PE(22:5(4Z,7Z,10Z,13Z,16Z)/22:6(4Z,7Z,10Z,13Z,16Z,19Z)): Endoplasmic Reticulum Membrane <=> Mitochondrial Inner Membrane
PS(22:5(4Z,7Z,10Z,13Z,16Z)/24:0): Endoplasmic Reticulum Membrane => Mitochondrial Inner Membrane
PE(22:5(4Z,7Z,10Z,13Z,16Z)/24:0): Endoplasmic Reticulum Membrane <=> Mitochondrial Inner Membrane
PS(22:5(4Z,7Z,10Z,13Z,16Z)/24:1(15Z)): Endoplasmic Reticulum Membrane => Mitochondrial Inner Membrane
PE(22:5(4Z,7Z,10Z,13Z,16Z)/24:1(15Z)): Endoplasmic Reticulum Membrane <=> Mitochondrial Inner Membrane
PS(22:5(7Z,10Z,13Z,16Z,19Z)/22:5(7Z,10Z,13Z,16Z,19Z)): Endoplasmic Reticulum Membrane => Mitochondrial Inner Membrane
PE(22:5(7Z,10Z,13Z,16Z,19Z)/22:5(7Z,10Z,13Z,16Z,19Z)): Endoplasmic Reticulum Membrane <=> Mitochondrial Inner Membrane
PS(22:5(7Z,10Z,13Z,16Z,19Z)/22:6(4Z,7Z,10Z,13Z,16Z,19Z)): Endoplasmic Reticulum Membrane => Mitochondrial Inner Membrane
PE(22:5(7Z,10Z,13Z,16Z,19Z)/22:6(4Z,7Z,10Z,13Z,16Z,19Z)): Endoplasmic Reticulum Membrane <=> Mitochondrial Inner Membrane